# ArcR regulon

Organism: Staphylococcus capitis SK14
Source: RegPrecise 3
Regulator type: Transcription factor
Regulation mode: activator
Size: 5 genes in 1 operons
Method: comparative genomics reconstruction; positions are relative to the first gene's start codon

Regulated operons:
Operon arcA-arcB-arcD-arcC-arcR
  Site: TTGTGAATATAATCACAT at -77 (score 6.3)
  arcA (STACA0001_1845): arginine deiminase
  arcB (STACA0001_1844): ornithine carbamoyltransferase
  arcD (STACA0001_1843): arginine/ornithine antiporter
  arcC (STACA0001_1842): carbamate kinase
  arcR (STACA0001_1841): transcription regulator of arginine catabolism, Crp/Fnr family

Biological process: Arginine degradation
Effector: Arginine
Regulator family: CRP
Regulator locus tag: STACA0001_1841
Regulog: ArcR - Staphylococcaceae
